ZNF418
Organism: Homo sapiens
Identifier: Q8TF45
Protein name: Zinc finger protein 418

Regulation collected from pathway and interaction resources:
1. Transcription factors without a cited paper, each regulates transcription of ZNF418: STAT1 [KEGG, PAZAR, DoRothEA confidence A]
2. Binding partners, no direction known: PAK1 [SPIKE; PMID 20936779]

Intercellular roles and location: intracellular